Other reactions (part 35 of 36)

ModelSEED model template for mycobacteria. Each reaction is followed by the functional roles that bring it into a model.

H2O + NADP + Butanal <=> NADPH + 2 H+ + Butyrate (rxn36389; gapfilling)
H2O + NADP + (Z)-2-buten-1-ol => NADPH + 2 H+ + Butyrate (rxn36390; gapfilling)
H2O + NAD + (Z)-2-buten-1-ol => NADH + 2 H+ + Butyrate (rxn36391; gapfilling)
H2O + NADP + isobutanal <=> NADPH + 2 H+ + Butyrate (rxn36392; gapfilling)
H2O + NAD + isobutanal <=> NADH + 2 H+ + Butyrate (rxn36393; gapfilling)
H2O + NADP + (Z)-but-2-enal => NADPH + Butyrate (rxn36394; gapfilling)
H2O + NAD + (Z)-but-2-enal => NADH + Butyrate (rxn36395; gapfilling)
H2O + NADP + 3-Hexenal => NADPH + Hexanoate (rxn36396; gapfilling)
H2O + NAD + 3-Hexenal => NADH + Hexanoate (rxn36397; gapfilling)
H2O + NADP + docosanal <=> NADPH + 14 H+ + Docosahexaenoic acid (rxn36406; gapfilling)
H2O + NAD + docosanal <=> NADH + 14 H+ + Docosahexaenoic acid (rxn36407; gapfilling)
H2O + NADP + 9-octadecenal <=> NADPH + 6 H+ + (Z,Z)-9,12-Octadecadienoic acid (rxn36408; gapfilling)
H2O + NAD + 9-octadecenal <=> NADH + 6 H+ + (Z,Z)-9,12-Octadecadienoic acid (rxn36409; gapfilling)
H2O + NADP + docosanal => NADPH + 12 H+ + (2E,4E,6E,8E,10E)-docosapentaenoic acid (rxn36410; gapfilling)
H2O + NAD + docosanal => NADH + 12 H+ + (2E,4E,6E,8E,10E)-docosapentaenoic acid (rxn36411; gapfilling)
H2O + NADP + eicosanal <=> NADPH + 4 H+ + Icosenoic acid (rxn36414; gapfilling)
H2O + NAD + eicosanal <=> NADH + 4 H+ + Icosenoic acid (rxn36415; gapfilling)
H2O + NADP + 2 H+ + 4-isopropylcyclohexenecarbaldehyde <=> NADPH + Decanoate (rxn36440; gapfilling)
H2O + NAD + 2 H+ + 4-isopropylcyclohexenecarbaldehyde <=> NADH + Decanoate (rxn36441; gapfilling)
NADPH + 8 H+ + 9,12-(Z,Z)-octadecadien-6-ynoate => H2O + NADP + 9-octadecenal (rxn36446; gapfilling)
NADH + 8 H+ + 9,12-(Z,Z)-octadecadien-6-ynoate => H2O + NAD + 9-octadecenal (rxn36447; gapfilling)
NADPH + 10 H+ + 9,12,15-(Z,Z,Z)-octadecatrien-6-ynoate => H2O + NADP + 9-octadecenal (rxn36450; gapfilling)
NADH + 10 H+ + 9,12,15-(Z,Z,Z)-octadecatrien-6-ynoate => H2O + NAD + 9-octadecenal (rxn36451; gapfilling)
H2O + NADP + 9-octadecenal <=> NADPH + 2 H+ + Elaidinsaure (rxn36452; gapfilling)
H2O + NAD + 9-octadecenal <=> NADH + 2 H+ + Elaidinsaure (rxn36453; gapfilling)
H2O + NADP + 9-octadecenal <=> NADPH + 4 H+ + 18:2delta9cis,12trans (rxn36456; gapfilling)
H2O + NAD + 9-octadecenal <=> NADH + 4 H+ + 18:2delta9cis,12trans (rxn36457; gapfilling)
H2O + NADP + 9-octadecenal => NADPH + 6 H+ + calendate (rxn36458; gapfilling)
H2O + NAD + 9-octadecenal => NADH + 6 H+ + calendate (rxn36459; gapfilling)
H2O + NADP + 9-octadecenal => NADPH + 6 H+ + alpha-Eleostearic acid (rxn36462; gapfilling)
H2O + NAD + 9-octadecenal => NADH + 6 H+ + alpha-Eleostearic acid (rxn36463; gapfilling)
H2O + NADP + 9-octadecenal <=> NADPH + 2 H+ + Petroselinic acid (rxn36464; gapfilling)
H2O + NAD + 9-octadecenal <=> NADH + 2 H+ + Petroselinic acid (rxn36465; gapfilling)
H2O + NADP + 9-octadecenal <=> NADPH + 4 H+ + 6,9-linoleate (rxn36466; gapfilling)
H2O + NAD + 9-octadecenal <=> NADH + 4 H+ + 6,9-linoleate (rxn36467; gapfilling)
H2O + NADP + 9-octadecenal <=> NADPH + 4 H+ + Linoleate (rxn36468; gapfilling)
H2O + NAD + 9-octadecenal <=> NADH + 4 H+ + Linoleate (rxn36469; gapfilling)
H2O + NADP + 9-octadecenal <=> NADPH + 6 H+ + Linolenate (rxn36470; gapfilling)
H2O + NAD + 9-octadecenal <=> NADH + 6 H+ + Linolenate (rxn36471; gapfilling)
H2O + NADP + 9-octadecenal <=> NADPH + 2 H+ + Oleate (rxn36472; gapfilling)
H2O + NADP + 9-octadecenal => NADPH + ocdca (rxn36473; gapfilling)
H2O + NAD + 9-octadecenal <=> NADH + 2 H+ + Oleate (rxn36474; gapfilling)
H2O + NAD + 9-octadecenal => NADH + ocdca (rxn36475; gapfilling)
H2O + NADP + Fluoroacetaldehyde <=> NADPH + 2 H+ + HFA (rxn36476; gapfilling)
H2O + NADP + (E)-2-penten-1-al => NADPH + Valerate (rxn36481; gapfilling)
H2O + NAD + (E)-2-penten-1-al => NADH + Valerate (rxn36482; gapfilling)
H2O + NADP + (15Z)-tetracos-15-enal => NADPH + tetracosanoate (rxn36489; gapfilling)
H2O + NAD + (15Z)-tetracos-15-enal => NADH + tetracosanoate (rxn36490; gapfilling)
H2O + NADP + docosanal <=> NADPH + 4 H+ + Erucic acid (rxn36493; gapfilling)
H2O + NAD + docosanal <=> NADH + 4 H+ + Erucic acid (rxn36494; gapfilling)
H2O + NADP + 1-Octanal <=> NADPH + 2 H+ + octanoate (rxn36495; gapfilling)
NADPH + octanoate => H2O + NADP + 6 H+ + alpha-Tolualdehyde (rxn36496; gapfilling)
NADH + octanoate => H2O + NAD + 6 H+ + alpha-Tolualdehyde (rxn36497; gapfilling)
H2O + NADP + D-Lactaldehyde <=> NADPH + 2 H+ + D-Lactate (rxn36498; gapfilling)
H2O + NADP + D-Lactaldehyde <=> NADPH + 2 H+ + L-Lactate (rxn36499; gapfilling)
H2O + NAD + D-Lactaldehyde <=> NADH + 2 H+ + L-Lactate (rxn36500; gapfilling)
H2O + NADP + D-Lactaldehyde => NADPH + Pyruvate + 4 H+ (rxn36501; gapfilling)
H2O + NAD + D-Lactaldehyde => NADH + Pyruvate + 4 H+ (rxn36502; gapfilling)
H2O + NADP + Decanal <=> NADPH + 2 H+ + Decanoate (rxn36505; gapfilling)
H2O + NADP + Heptanal <=> NADPH + 2 H+ + HPA (rxn36514; gapfilling)
H2O + NADP + hexacosanal <=> NADPH + 2 H+ + hexacosanoate (rxn36515; gapfilling)
H2O + NADP + 20-hexacosenal => NADPH + hexacosanoate (rxn36516; gapfilling)
H2O + NAD + 20-hexacosenal => NADH + hexacosanoate (rxn36517; gapfilling)
H2O + NADP + 5-hexacosenal => NADPH + hexacosanoate (rxn36518; gapfilling)
H2O + NAD + 5-hexacosenal => NADH + hexacosanoate (rxn36519; gapfilling)
H2O + NADP + 2 H+ + 17,20-hexacosadienal => NADPH + hexacosanoate (rxn36520; gapfilling)
H2O + NAD + 2 H+ + 17,20-hexacosadienal => NADH + hexacosanoate (rxn36521; gapfilling)
H2O + NADP + octacosanal <=> NADPH + 2 H+ + montanate (rxn36522; gapfilling)
H2O + NADP + 5-octacosenal => NADPH + montanate (rxn36523; gapfilling)
H2O + NAD + 5-octacosenal => NADH + montanate (rxn36524; gapfilling)
H2O + NADP + 19-octacosenal => NADPH + montanate (rxn36525; gapfilling)
H2O + NAD + 19-octacosenal => NADH + montanate (rxn36526; gapfilling)
H2O + NADP + 2 H+ + 19,22-octacosadienal => NADPH + montanate (rxn36527; gapfilling)
H2O + NAD + 2 H+ + 19,22-octacosadienal => NADH + montanate (rxn36528; gapfilling)
H2O + NADP + 2 H+ + 16,19-octacosadienal => NADPH + montanate (rxn36529; gapfilling)
H2O + NAD + 2 H+ + 16,19-octacosadienal => NADH + montanate (rxn36530; gapfilling)
H2O + NADP + tetradecanal <=> NADPH + 2 H+ + Myristic acid (rxn36531; gapfilling)
H2O + NADP + triacontanal <=> NADPH + 2 H+ + melissate (rxn36532; gapfilling)
H2O + NADP + 2 H+ + 21,24-triacontadienal => NADPH + melissate (rxn36533; gapfilling)
H2O + NAD + 2 H+ + 21,24-triacontadienal => NADH + melissate (rxn36534; gapfilling)
H2O + NADP + 5-triacontenal => NADPH + melissate (rxn36535; gapfilling)
H2O + NAD + 5-triacontenal => NADH + melissate (rxn36536; gapfilling)
H2O + NADP + 16-triacontenal => NADPH + melissate (rxn36537; gapfilling)
H2O + NAD + 16-triacontenal => NADH + melissate (rxn36538; gapfilling)
H2O + NADP + docosanal <=> NADPH + 2 H+ + Docosanoate (rxn36539; gapfilling)
H2O + NAD + docosanal <=> NADH + 2 H+ + Docosanoate (rxn36540; gapfilling)
H2O + NADP + Dodecanal <=> NADPH + 2 H+ + ddca (rxn36541; gapfilling)
H2O + NADP + dotriacontanal <=> NADPH + 2 H+ + dotriacontanoate (rxn36542; gapfilling)
H2O + NAD + dotriacontanal <=> NADH + 2 H+ + dotriacontanoate (rxn36543; gapfilling)
H2O + NADP + eicosanal <=> NADPH + 8 H+ + 8,11,14-Icosatrienoate (rxn36544; gapfilling)
H2O + NAD + eicosanal <=> NADH + 8 H+ + 8,11,14-Icosatrienoate (rxn36545; gapfilling)
H2O + NADP + eicosanal <=> NADPH + 10 H+ + eicosatetraenoate (rxn36546; gapfilling)
H2O + NAD + eicosanal <=> NADH + 10 H+ + eicosatetraenoate (rxn36547; gapfilling)
H2O + NADP + eicosanal <=> NADPH + 6 H+ + 11Z, 13Z-eicosadienoate (rxn36548; gapfilling)
H2O + NAD + eicosanal <=> NADH + 6 H+ + 11Z, 13Z-eicosadienoate (rxn36549; gapfilling)
H2O + NADP + eicosanal <=> NADPH + 6 H+ + 11E, 13E-eicosadienoate (rxn36550; gapfilling)
H2O + NAD + eicosanal <=> NADH + 6 H+ + 11E, 13E-eicosadienoate (rxn36551; gapfilling)
H2O + NADP + eicosanal <=> NADPH + 6 H+ + (11Z,13E)-eicosadienoate (rxn36552; gapfilling)
H2O + NAD + eicosanal <=> NADH + 6 H+ + (11Z,13E)-eicosadienoate (rxn36553; gapfilling)
H2O + NADP + eicosanal <=> NADPH + 6 H+ + (11E,13Z)-eicosadienoate (rxn36554; gapfilling)
H2O + NAD + eicosanal <=> NADH + 6 H+ + (11E,13Z)-eicosadienoate (rxn36555; gapfilling)
H2O + NADP + tetracosanal <=> NADPH + 2 H+ + tetracosanoate (rxn36556; gapfilling)
H2O + NAD + tetracosanal <=> NADH + 2 H+ + tetracosanoate (rxn36557; gapfilling)
H2O + NADP + tetradecanal <=> NADPH + 6 H+ + 3,5-tetradecadienoate (rxn36558; gapfilling)
H2O + NAD + tetradecanal <=> NADH + 6 H+ + 3,5-tetradecadienoate (rxn36559; gapfilling)
H2O + NADP + tetratriacontanal <=> NADPH + 2 H+ + geddate (rxn36560; gapfilling)
H2O + NAD + tetratriacontanal <=> NADH + 2 H+ + geddate (rxn36561; gapfilling)
H2O + NADP + (3Z)-nonenal => NADPH + Nonanoate (rxn36589; gapfilling)
H2O + NAD + (3Z)-nonenal => NADH + Nonanoate (rxn36590; gapfilling)
H2O + NADP + pentanal <=> NADPH + 2 H+ + Valerate (rxn36641; gapfilling)
H2O + NADP + L-Lactaldehyde <=> NADPH + 2 H+ + D-Lactate (rxn36644; gapfilling)
H2O + NAD + L-Lactaldehyde <=> NADH + 2 H+ + D-Lactate (rxn36645; gapfilling)
H2O + NADP + 2-Oxopropanal <=> NADPH + D-Lactate (rxn36646; gapfilling)
H2O + NAD + 2-Oxopropanal <=> NADH + D-Lactate (rxn36647; gapfilling)
H2O + NADP + hexanal <=> NADPH + 2 H+ + Hexanoate (rxn36648; gapfilling)
H2O + NADP + 2-Oxopropanal <=> NADPH + L-Lactate (rxn36651; gapfilling)
H2O + NAD + 2-Oxopropanal <=> NADH + L-Lactate (rxn36652; gapfilling)
H2O + NADP + L-Lactaldehyde => NADPH + Pyruvate + 4 H+ (rxn36653; gapfilling)
H2O + NAD + L-Lactaldehyde => NADH + Pyruvate + 4 H+ (rxn36654; gapfilling)
H2O + N-Acetyl-L-glutamate <=> L-Glutamate + Acetate (rxn36655; gapfilling)
H2O + N-Acetylmethionine <=> Acetate + L-Methionine (rxn36656; gapfilling)
CTP + H+ + distearoyl phosphatidate <=> PPi + CDP-1,2-dioctadecanoylglycerol (rxn36659; gapfilling)
H2O + D-Alanine + Vitamin K1 => NH3 + Pyruvate + Phytonadiol (rxn36671; gapfilling)
H2O + D-Alanine + 2-Demethylmenaquinone 8 => NH3 + Pyruvate + 2-Demethylmenaquinol 8 (rxn36672; gapfilling)
H2O + D-Alanine + Ubiquinone-8 <=> NH3 + Pyruvate + Ubiquinol-8 (rxn36673; gapfilling)
H2O + D-Alanine + Ubiquinone-9 <=> NH3 + Pyruvate + ubiquinol(9) (rxn36674; gapfilling)
H2O + D-Alanine + Ubidecarenone <=> NH3 + Pyruvate + ubiquinol(10) (rxn36675; gapfilling)
CTP + Deoxycytidine => H+ + CDP + dCMP (rxn36681; gapfilling)
dATP + Deoxycytidine => H+ + dADP + dCMP (rxn36682; gapfilling)
dCTP + Deoxycytidine => H+ + dCMP + dCDP (rxn36683; gapfilling)
dGTP + Deoxycytidine => H+ + dCMP + dGDP (rxn36684; gapfilling)
dUTP + Deoxycytidine => H+ + dCMP + dUDP (rxn36685; gapfilling)
GTP + Deoxycytidine => GDP + H+ + dCMP (rxn36686; gapfilling)
ITP + Deoxycytidine => H+ + IDP + dCMP (rxn36687; gapfilling)
TTP + Deoxycytidine => H+ + dCMP + dTDP (rxn36688; gapfilling)
UTP + Deoxycytidine => UDP + H+ + dCMP (rxn36689; gapfilling)
Butyryl-CoA + 1,2-dibutyrin => CoA + Tributyrin (rxn36690; gapfilling)
Palmitoyl-CoA + 1,2-dipalmitoylglycerol => CoA + glycerol tripalmitate (rxn36691; gapfilling)
ATP + 1,2-dipalmitoylglycerol => ADP + H+ + dipalmitoyl phosphatidate (rxn36694; gapfilling)
S-Dihydroorotate + Vitamin K1 => Orotate + Phytonadiol (rxn36696; gapfilling)
S-Dihydroorotate + 2-Demethylmenaquinone 8 => Orotate + 2-Demethylmenaquinol 8 (rxn36697; gapfilling)
S-Dihydroorotate + Ubiquinone-9 => Orotate + ubiquinol(9) (rxn36698; gapfilling)
S-Dihydroorotate + Ubidecarenone => Orotate + ubiquinol(10) (rxn36699; gapfilling)
D-Lactate + Vitamin K1 => Pyruvate + Phytonadiol (rxn36705; gapfilling)
D-Lactate + 2-Demethylmenaquinone 8 => Pyruvate + 2-Demethylmenaquinol 8 (rxn36706; gapfilling)
D-Lactate + Ubiquinone-9 <=> Pyruvate + ubiquinol(9) (rxn36707; gapfilling)
D-Lactate + Ubidecarenone <=> Pyruvate + ubiquinol(10) (rxn36708; gapfilling)
CDPethanolamine + 1,2-dipalmitoylglycerol => CMP + H+ + 1,2-dipalmitoyl-phosphatidyl-ethanolamine (rxn36716; gapfilling)
ATP + L-Glutamate + 5,10-methylenetetrahydropteroyl tri-L-glutamate => ADP + Phosphate + H+ + 5,10-methylenetetrahydropteroyl tetra-L-glutamate (rxn36719; gapfilling)
ATP + L-Glutamate + 5,10-methylenetetrahydropteroyl tetra-L-glutamate => ADP + Phosphate + H+ + 5,10-methylenetetrahydropteroyl penta-L-glutamate (rxn36720; gapfilling)
NADP + beta-D-Fructose <=> NADPH + H+ + 5-Dehydro-D-fructose (rxn36725; gapfilling)
beta-D-Glucose + Ubiquinone-8 => Gluconolactone + Ubiquinol-8 (rxn36726; gapfilling)
beta-D-Glucose + Ubiquinone-9 => Gluconolactone + ubiquinol(9) (rxn36727; gapfilling)
beta-D-Glucose + Ubidecarenone => Gluconolactone + ubiquinol(10) (rxn36728; gapfilling)
beta-D-Glucose <=> beta-D-Fructose (rxn36732; gapfilling)
ATP + alpha-D-Glucose => ADP + H+ + D-Hexose 6-phosphate (rxn36735; gapfilling)
ATP + beta-D-Fructose => ADP + H+ + D-Hexose 6-phosphate (rxn36736; gapfilling)
ATP + alpha-D-Mannose => ADP + H+ + D-Hexose 6-phosphate (rxn36738; gapfilling)
ATP + beta-D-Glucose => ADP + H+ + D-Hexose 6-phosphate (rxn36739; gapfilling)
O2 + 4 Quinol => 2 H2O + 4 p-Benzosemiquinone (rxn36752; gapfilling)
O2 + 4 Catechol => 2 H2O + 4 o-Benzosemiquinone (rxn36753; gapfilling)
H2O + 1-(9Z,12Z-octadecadienoyl)-sn-glycero-3-phosphocholine <=> H+ + Glycerophosphocholine + Linoleate (rxn36755; gapfilling)
L-Malate + Vitamin K1 => Oxaloacetate + Phytonadiol (rxn36757; gapfilling)
L-Malate + p-Benzosemiquinone => Oxaloacetate + H+ + Quinol (rxn36758; gapfilling)
L-Malate + 2-Demethylmenaquinone 8 => Oxaloacetate + 2-Demethylmenaquinol 8 (rxn36759; gapfilling)
L-Malate + Ubiquinone-9 <=> Oxaloacetate + ubiquinol(9) (rxn36761; gapfilling)
L-Malate + Ubidecarenone <=> Oxaloacetate + ubiquinol(10) (rxn36762; gapfilling)
NADP + D-Mannitol <=> NADPH + H+ + beta-D-Fructose (rxn36770; gapfilling)
NAD + D-Mannitol <=> NADH + H+ + beta-D-Fructose (rxn36771; gapfilling)
NADH + H+ + Ubiquinone-9 => NAD + ubiquinol(9) (rxn36772; gapfilling)
NADH + H+ + Ubidecarenone => NAD + ubiquinol(10) (rxn36773; gapfilling)
NADPH + H+ + 2-Hexaprenyl-3-methyl-6-methoxy-1,4-benzoquinone => NADP + 2-hexaprenyl-3-methyl-6-methoxy-1,4-benzoquinol (rxn36779; gapfilling)
NADH + H+ + 2-Hexaprenyl-3-methyl-6-methoxy-1,4-benzoquinone => NAD + 2-hexaprenyl-3-methyl-6-methoxy-1,4-benzoquinol (rxn36780; gapfilling)
NADPH + H+ + Vitamin K1 => NADP + Phytonadiol (rxn36783; gapfilling)
NADPH + p-Benzosemiquinone => NADP + Quinol (rxn36784; gapfilling)
NADH + p-Benzosemiquinone => NAD + Quinol (rxn36785; gapfilling)
NADPH + beta-Tocopherol <=> NADP + H+ + 2,3-Dimethyl-5-phytylquinol (rxn36786; gapfilling)
NADH + beta-Tocopherol <=> NAD + H+ + 2,3-Dimethyl-5-phytylquinol (rxn36787; gapfilling)
NADPH + delta-Tocopherol <=> NADP + 7 H+ + 2-methyl-6-geranylgeranyl-1,4-benzoquinol (rxn36794; gapfilling)
NADH + delta-Tocopherol <=> NAD + 7 H+ + 2-methyl-6-geranylgeranyl-1,4-benzoquinol (rxn36795; gapfilling)
NADPH + H+ + DMK-6 => NADP + DMKH2-6 (rxn36796; gapfilling)
NADH + H+ + DMK-6 => NAD + DMKH2-6 (rxn36797; gapfilling)
NADPH + H+ + DMK-7 => NADP + DMKH2-7 (rxn36798; gapfilling)
NADH + H+ + DMK-7 => NAD + DMKH2-7 (rxn36799; gapfilling)
NADPH + H+ + DMK-9 => NADP + DMKH2-9 (rxn36800; gapfilling)
NADH + H+ + DMK-9 => NAD + DMKH2-9 (rxn36801; gapfilling)
NADPH + H+ + DMK-10 => NADP + DMKH2-10 (rxn36802; gapfilling)
NADH + H+ + DMK-10 => NAD + DMKH2-10 (rxn36803; gapfilling)
NADPH + H+ + DMK-11 => NADP + DMKH2-11 (rxn36804; gapfilling)
NADH + H+ + DMK-11 => NAD + DMKH2-11 (rxn36805; gapfilling)
NADPH + H+ + DMK-12 => NADP + demethylmenaquinol-12 (rxn36806; gapfilling)
NADH + H+ + DMK-12 => NAD + demethylmenaquinol-12 (rxn36807; gapfilling)
NADPH + H+ + DMK-13 => NADP + DMKH2-13 (rxn36808; gapfilling)
NADH + H+ + DMK-13 => NAD + DMKH2-13 (rxn36809; gapfilling)
NADH + H+ + Menaquinone6 => NAD + Menaquinol6 (rxn36810; gapfilling)
NADPH + H+ + Menaquinone 7 => NADP + MKH2-7 (rxn36811; gapfilling)
NADPH + H+ + MK-9 => NADP + MKH2-9 (rxn36812; gapfilling)
NADH + H+ + MK-9 => NAD + MKH2-9 (rxn36813; gapfilling)
NADPH + H+ + MK-10 => NADP + MKH2-10 (rxn36816; gapfilling)
NADH + H+ + MK-10 => NAD + MKH2-10 (rxn36817; gapfilling)
NADPH + H+ + MK-11 => NADP + MKH2-11 (rxn36818; gapfilling)
NADH + H+ + MK-11 => NAD + MKH2-11 (rxn36819; gapfilling)
NADPH + H+ + MK-12 => NADP + MKH2-12 (rxn36820; gapfilling)
NADH + H+ + MK-12 => NAD + MKH2-12 (rxn36821; gapfilling)
NADPH + H+ + MK-13 => NADP + MKH2-13 (rxn36822; gapfilling)
NADH + H+ + MK-13 => NAD + MKH2-13 (rxn36823; gapfilling)
NADP + 2-Octaprenyl-6-methoxy-1,4-benzoquinol => NADPH + 7 H+ + chlorobiumquinone (rxn36836; gapfilling)
NAD + 2-Octaprenyl-6-methoxy-1,4-benzoquinol => NADH + 7 H+ + chlorobiumquinone (rxn36837; gapfilling)
NADPH + H+ + Ubiquinone-9 => NADP + ubiquinol(9) (rxn36840; gapfilling)
NADPH + H+ + Ubidecarenone => NADP + ubiquinol(10) (rxn36841; gapfilling)
NADPH + delta-Tocopherol <=> NADP + H+ + 2-Methyl-6-phytylquinol (rxn36844; gapfilling)
NADH + delta-Tocopherol <=> NAD + H+ + 2-Methyl-6-phytylquinol (rxn36845; gapfilling)
NADPH + gamma-Tocopherol <=> NADP + H+ + 2,3-Dimethyl-5-phytylquinol (rxn36846; gapfilling)
NADH + gamma-Tocopherol <=> NAD + H+ + 2,3-Dimethyl-5-phytylquinol (rxn36847; gapfilling)
NADPH + H+ + Ubiquinone-6 => NADP + QH2 (rxn36849; gapfilling)
NADH + H+ + Ubiquinone-6 => NAD + Ubiquinol-6 (rxn36851; gapfilling)
NADH + H+ + Menaquinone 7 => NAD + MKH2-7 (rxn36889; gapfilling)
H2O + dADP => Phosphate + H+ + dAMP (rxn36934; gapfilling)
H2O + dUDP => Phosphate + H+ + dUMP (rxn36935; gapfilling)
H2O + phosphatidylglycerophosphate (dioctadecanoyl, n-C18:0) <=> Phosphate + phosphatidylglycerol (dioctadecanoyl, n-C18:0) (rxn36936; gapfilling)
H2O + 1,2-dipalmitoyl-phosphatidylglycerol-phosphate <=> Phosphate + 1,2-dihexadecanoyl-sn-glycero-3-phospho-(1'-sn-glycerol) (rxn36937; gapfilling)
Glycerol-3-phosphate + CDP-1,2-dioctadecanoylglycerol => CMP + H+ + phosphatidylglycerophosphate (dioctadecanoyl, n-C18:0) (rxn36951; gapfilling)
H+ + phosphatidylserine (dioctadecanoyl, n-C18:0) => CO2 + phosphatidylethanolamine (dioctadecanoyl, n-C18:0) (rxn36958; gapfilling)
H+ + 1,2-dipalmitoyl-phosphatidylserine => CO2 + 1,2-dipalmitoyl-phosphatidyl-ethanolamine (rxn36959; gapfilling)
H+ + 1-Hexadecanoyl-2-(9Z-octadecenoyl)-sn-glycero-3-phosphoserine => CO2 + 1-Hexadecanoyl-2-(9Z-octadecenoyl)-sn-glycero-3-phosphoethanolamine (rxn36960; gapfilling)
H+ + 1-16:0-2-18:2-phosphatidylserine => CO2 + 1-16:0-2-18:2-phosphatidylethanolamine (rxn36961; gapfilling)
H+ + 1-16:0-2-18:3-phosphatidylserine => CO2 + 1-16:0-2-18:3-phosphatidylethanolamine (rxn36962; gapfilling)
H+ + 1-(9Z-hexadecenoyl)-2-(9Z,12Z,15Z-octadecatrienoyl)-sn-glycero-3-phosphoserine => CO2 + 1-(9Z-hexadecenoyl)-2-(9Z,12Z,15Z-octadecatrienoyl)-sn-glycero-3-phosphoethanolamine (rxn36963; gapfilling)
H+ + 1-18:0-2-18:1-phosphatidylserine => CO2 + 1-18:0-2-18:1-phosphatidylethanolamine (rxn36964; gapfilling)
H+ + 1-18:0-2-18:2-phosphatidylserine => CO2 + 1-18:0-2-18:2-phosphatidylethanolamine (rxn36965; gapfilling)
H+ + 1-18:0-2-18:3-phosphatidylserine => CO2 + 1-18:0-2-18:3-phosphatidylethanolamine (rxn36966; gapfilling)
H+ + 1-(9Z-octadecenoyl)-2-(9Z,12Z-octadecadienoyl)-sn-glycero-3-phosphoserine => CO2 + 1-(9Z-octadecenoyl)-2-(9Z,12Z-octadecadienoyl)-sn-glycero-3-phosphoethanolamine (rxn36967; gapfilling)
H+ + 1,2-(9Z,12Z,15Z-octadecatrienoyl)-sn-glycero-3-phosphoserine => CO2 + 1,2-(9Z,12Z,15Z-octadecatrienoyl)-sn-glycero-3-phosphoethanolamine (rxn36968; gapfilling)
H+ + 1-20:0-2-18:2-phosphatidylserine => CO2 + 1-20:0-2-18:2-phosphatidylethanolamine (rxn36969; gapfilling)
H+ + 1-(11Z-eicosenoyl)-2-(9Z,12Z-octadecadienoyl)-sn-glycero-3-phosphoserine => CO2 + 1-(11Z-eicosenoyl)-2-(9Z,12Z-octadecadienoyl)-sn-glycero-3-phosphoethanolamine (rxn36970; gapfilling)
H+ + 1-20:0-2-18:3-phosphatidylserine => CO2 + 1-20:0-2-18:3-phosphatidylethanolamine (rxn36971; gapfilling)
H+ + 1-(11Z-eicosenoyl)-2-(9Z,12Z,15Z-octadecadienoyl)-sn-glycero-3-phosphoserine => CO2 + 1-(11Z-eicosenoyl)-2-(9Z,12Z,15Z-octadecatrienoyl)-sn-glycero-3-phosphoethanolamine (rxn36972; gapfilling)
H+ + 1-(11Z,14Z-eicosadienoyl)-2-(9Z,12Z-octadecatrienoyl)-sn-glycero-3-phosphoserine => CO2 + 1-(11Z,14Z-eicosadienoyl)-2-(9Z,12Z-octadecadienoyl)-sn-glycero-3-phosphoethanolamine (rxn36973; gapfilling)
H+ + 1-(11Z,14Z-eicosadienoyl)-2-(9Z,12Z,15Z-octadecadienoyl)-sn-glycero-3-phosphoserine => CO2 + 1-(11Z,14Z-eicosadienoyl)-2-(9Z,12Z,15Z-octadecatrienoyl)-sn-glycero-3-phosphoethanolamine (rxn36974; gapfilling)
H+ + 1-(11Z,14Z,17Z-eicosatrienoyl)-2-(9Z,12Z,15Z-octadecadienoyl)-sn-glycero-3-phosphoserine => CO2 + 1-(11Z,14Z,17Z-eicosatrienoyl)-2-(9Z,12Z,15Z-octadecatrienoyl)-sn-glycero-3-phosphoethanolamine (rxn36975; gapfilling)
H+ + 1-22:0-2-18:3-phosphatidylserine => CO2 + 1-22:0-2-18:3-phosphatidylethanolamine (rxn36976; gapfilling)
H+ + 1-24:0-2-18:2-phosphatidylserine => CO2 + 1-24:0-2-18:2-phosphatidylethanolamine (rxn36977; gapfilling)
H+ + 1-24:0-2-18:3-phosphatidylserine => CO2 + 1-24:0-2-18:3-phosphatidylethanolamine (rxn36978; gapfilling)
H+ + 1-(15Z-tetracosenoyl)-2-(9Z,12Z-octadecadienoyl)-sn-glycero-3-phosphoserine => CO2 + 1-(15Z-tetracosenoyl)-2-(9Z,12Z-octadecadienoyl)-sn-glycero-3-phosphoethanolamine (rxn36979; gapfilling)
H+ + 1-(15Z-tetracosenoyl)-2-(9Z,12Z,15Z-octadecadienoyl)-sn-glycero-3-phosphoserine => CO2 + 1-(15Z-tetracosenoyl)-2-(9Z,12Z,15Z-octadecatrienoyl)-sn-glycero-3-phosphoethanolamine (rxn36980; gapfilling)
L-Serine + CDP-1,2-dioctadecanoylglycerol => CMP + H+ + phosphatidylserine (dioctadecanoyl, n-C18:0) (rxn37004; gapfilling)
L-Serine + CDP-1,2-dipalmitoylglycerol => CMP + H+ + 1,2-dipalmitoyl-phosphatidylserine (rxn37005; gapfilling)
H2O + 1,2-dihexadecanoyl-sn-glycero-3-phosphocholine => H+ + Phosphocholine + 1,2-dipalmitoylglycerol (rxn37010; gapfilling)
NADP + L-Proline <=> NADPH + 2 H+ + 1-Pyrroline-2-carboxylate (rxn37012; gapfilling)
NAD + L-Proline <=> NADH + 2 H+ + 1-Pyrroline-2-carboxylate (rxn37013; gapfilling)
2 NADPH + 2 H+ + 4-Nitrobenzoic acid <=> H2O + 2 NADP + 4-hydroxylaminobenzoate (rxn37016; gapfilling)
2 NADH + 2 H+ + 4-Nitrobenzoic acid <=> H2O + 2 NAD + 4-hydroxylaminobenzoate (rxn37017; gapfilling)
ATP + beta-D-Ribofuranose => ADP + H+ + ribose-5-phosphate (rxn37018; gapfilling)
beta-D-Ribofuranose <=> D-Ribulose (rxn37019; gapfilling)
5 H+ + IdB 1027 <=> (-)-Epicatechin (rxn37029; gapfilling)
H2O + NADP + 3-sulfopropaldehyde <=> NADPH + 2 H+ + 3-sulfopropanoate (rxn37031; gapfilling)
H2O + NAD + 3-sulfopropaldehyde <=> NADH + 2 H+ + 3-sulfopropanoate (rxn37032; gapfilling)
2 H2O + NADP + delta1-Piperideine-6-L-carboxylate <=> NADPH + H+ + L-2-Aminoadipate (rxn37033; gapfilling)
Ethanol + Ubiquinone-8 <=> Acetaldehyde + Ubiquinol-8 (rxn37034; gapfilling)
Ethanol + Ubiquinone-9 <=> Acetaldehyde + ubiquinol(9) (rxn37035; gapfilling)
Ethanol + Ubidecarenone <=> Acetaldehyde + ubiquinol(10) (rxn37036; gapfilling)
NADP + DPR <=> NADPH + H+ + DPX (rxn37037; gapfilling)
NAD + DPR <=> NADH + H+ + DPX (rxn37038; gapfilling)
NADPH + H+ + DPX <=> NADP + decaprenylphosphoryl-beta-D-arabinofuranose (rxn37039; gapfilling)
NADH + H+ + DPX <=> NAD + decaprenylphosphoryl-beta-D-arabinofuranose (rxn37040; gapfilling)
D-Proline + Ubiquinone-8 => H+ + 1-Pyrroline-2-carboxylate + Ubiquinol-8 (rxn37041; gapfilling)
D-Proline + Ubiquinone-9 => H+ + 1-Pyrroline-2-carboxylate + ubiquinol(9) (rxn37042; gapfilling)
D-Proline + Ubidecarenone => H+ + 1-Pyrroline-2-carboxylate + ubiquinol(10) (rxn37043; gapfilling)
H+ + Nitrate + Phytonadiol => H2O + Nitrite + Vitamin K1 (rxn37044; gapfilling)
H+ + Nitrate + 2-Demethylmenaquinol 8 => H2O + Nitrite + 2-Demethylmenaquinone 8 (rxn37045; gapfilling)
H+ + Nitrate + ubiquinol(9) => H2O + Nitrite + Ubiquinone-9 (rxn37046; gapfilling)
H+ + Nitrate + ubiquinol(10) => H2O + Nitrite + Ubidecarenone (rxn37047; gapfilling)
Formate + H+ + Vitamin K1 => CO2 + Phytonadiol (rxn37048; gapfilling)
Formate + H+ + 2-Demethylmenaquinone 8 => CO2 + 2-Demethylmenaquinol 8 (rxn37049; gapfilling)
Formate + H+ + Ubiquinone-8 => CO2 + Ubiquinol-8 (rxn37050; gapfilling)
Formate + H+ + Ubiquinone-9 => CO2 + ubiquinol(9) (rxn37051; gapfilling)
Formate + H+ + Ubidecarenone => CO2 + ubiquinol(10) (rxn37052; gapfilling)
Vitamin K1 + 9,9'-Di-cis-zeta-carotene => Phytonadiol + 7,9,9'-tricis-Neurosporene (rxn37053; gapfilling)
9,9'-Di-cis-zeta-carotene + 2-Demethylmenaquinone 8 <=> 2-Demethylmenaquinol 8 + 7,9,9'-tricis-Neurosporene (rxn37054; gapfilling)
9,9'-Di-cis-zeta-carotene + Ubiquinone-8 <=> Ubiquinol-8 + 7,9,9'-tricis-Neurosporene (rxn37055; gapfilling)
Ubiquinone-9 + 9,9'-Di-cis-zeta-carotene <=> 7,9,9'-tricis-Neurosporene + ubiquinol(9) (rxn37056; gapfilling)
Ubidecarenone + 9,9'-Di-cis-zeta-carotene <=> 7,9,9'-tricis-Neurosporene + ubiquinol(10) (rxn37057; gapfilling)
Vitamin K1 + 7,9,9'-tricis-Neurosporene => Phytonadiol + 7,9,7',9'-Tetra-cis-lycopene (rxn37058; gapfilling)
2-Demethylmenaquinone 8 + 7,9,9'-tricis-Neurosporene <=> 7,9,7',9'-Tetra-cis-lycopene + 2-Demethylmenaquinol 8 (rxn37059; gapfilling)
Ubiquinone-8 + 7,9,9'-tricis-Neurosporene <=> 7,9,7',9'-Tetra-cis-lycopene + Ubiquinol-8 (rxn37060; gapfilling)
Ubiquinone-9 + 7,9,9'-tricis-Neurosporene <=> 7,9,7',9'-Tetra-cis-lycopene + ubiquinol(9) (rxn37061; gapfilling)
Ubidecarenone + 7,9,9'-tricis-Neurosporene <=> 7,9,7',9'-Tetra-cis-lycopene + ubiquinol(10) (rxn37062; gapfilling)
H2O + Pyruvate + Ubiquinone-9 => CO2 + Acetate + ubiquinol(9) (rxn37076; gapfilling)
H2O + Pyruvate + Ubidecarenone => CO2 + Acetate + ubiquinol(10) (rxn37077; gapfilling)
UDP-glucose + SALC <=> UDP + H+ + 2-O-beta-glucopyranosylsalicylic acid (rxn37086; gapfilling)
UDP-glucose + SALC <=> UDP + 2-hydroxybenzoic acid glucose ester (rxn37087; gapfilling)
UDP-glucose + Benzoate <=> UDP + benzenecarboxylic acid beta-D-glucose ester (rxn37088; gapfilling)
UDP-glucose + Gentisate <=> UDP + H+ + 2,5-dihydroxybenzoate 5-O-beta-D-glucoside (rxn37091; gapfilling)
UDP-glucose + di-trans,poly-cis-Undecaprenyl phosphate <=> UMP + alpha-D-glucopyranosyl-diphosphoundecaprenol (rxn37093; gapfilling)
UDP-glucose + alpha-D-glucopyranosyl-diphosphoundecaprenol <=> UDP + H+ + D-Glc-beta-(1,4)-Glc-alpha-1-diphosphoundecaprenol (rxn37094; gapfilling)
UDP-glucose + GlcA-beta-(1,2)-D-Man-alpha-(1,3)-D-Glc-beta-(1,4)-Glc-alpha-1-diphosphoundecaprenol <=> UDP + H+ + Glc-alpha-(1,4)-GlcA-beta-(1,2)-D-Man-alpha-(1,3)-D-Glc-beta-(1,4)-Glc-alpha-1-diphosphoundecaprenol (rxn37095; gapfilling)
UDP-glucose + Glc-alpha-(1,4)-GlcA-beta-(1,2)-D-Man-alpha-(1,3)-D-Glc-beta-(1,4)-Glc-alpha-1-diphosphoundecaprenol <=> UDP + H+ + Glc-beta-(1,6)-Glc-alpha-(1,4)-GlcA-beta-(1,2)-D-Man-alpha-(1,3)-D-Glc-beta-(1,4)-Glc-alpha-1-diphosphoundecaprenol (rxn37096; gapfilling)
UDP-glucose + Anthranilate <=> UDP + 1-O-beta-D-Glucopyranosyl anthranilate (rxn37097; gapfilling)
UDP-glucose + 3-Phosphoglycerate <=> UDP + H+ + 2-O-(alpha-D-Glucopyranosyl)-3-phospho-D-glycerate (rxn37102; gapfilling)
NADH + H+ + 2,5-diketo-D-gluconate <=> NAD + L-Sorbosonate (rxn37103; gapfilling)
UDP-glucose + Cholesterol <=> UDP + H+ + Cholesteryl-beta-D-glucoside (rxn37109; gapfilling)
O2 + Methane + Phytonadiol => H2O + Methanol + Vitamin K1 (rxn37113; gapfilling)
O2 + H+ + Quinol + Methane => H2O + Methanol + p-Benzosemiquinone (rxn37114; gapfilling)
O2 + Methane + 2-Demethylmenaquinol 8 => H2O + Methanol + 2-Demethylmenaquinone 8 (rxn37115; gapfilling)
O2 + Methane + Ubiquinol-8 => H2O + Methanol + Ubiquinone-8 (rxn37117; gapfilling)
O2 + Methane + ubiquinol(9) => H2O + Methanol + Ubiquinone-9 (rxn37118; gapfilling)
O2 + Methane + ubiquinol(10) => H2O + Methanol + Ubidecarenone (rxn37119; gapfilling)
2 Vitamin K1 + 9,9'-Di-cis-zeta-carotene => 2 Phytonadiol + 7,9,7',9'-Tetra-cis-lycopene (rxn37128; gapfilling)
9,9'-Di-cis-zeta-carotene + 2 2-Demethylmenaquinone 8 => 7,9,7',9'-Tetra-cis-lycopene + 2 2-Demethylmenaquinol 8 (rxn37129; gapfilling)
9,9'-Di-cis-zeta-carotene + 2 Ubiquinone-8 <=> 7,9,7',9'-Tetra-cis-lycopene + 2 Ubiquinol-8 (rxn37130; gapfilling)
2 Ubiquinone-9 + 9,9'-Di-cis-zeta-carotene <=> 7,9,7',9'-Tetra-cis-lycopene + 2 ubiquinol(9) (rxn37131; gapfilling)
2 Ubidecarenone + 9,9'-Di-cis-zeta-carotene <=> 7,9,7',9'-Tetra-cis-lycopene + 2 ubiquinol(10) (rxn37132; gapfilling)
H2O + beta-D-glucopyranoside, 2-[[[(1-hydroxy-6-oxo-2-cyclohexen-1-yl)carbonyl]oxy]methyl]phenyl => beta-D-Glucose + 2-cyclohexene-1-carboxylic acid, 1-hydroxy-6-oxo-, (2-hydroxyphenyl)methyl ester (rxn37150; gapfilling)
O2 + 2 Ubiquinol-8 => 2 H2O + 2 Ubiquinone-8 (rxn37154; gapfilling)
O2 + 2 ubiquinol(9) => 2 H2O + 2 Ubiquinone-9 (rxn37155; gapfilling)
O2 + 2 ubiquinol(10) => 2 H2O + 2 Ubidecarenone (rxn37156; gapfilling)
4-Oxalocrotonate <=> (3E)-2-oxohex-3-enedioate (rxn37160; gapfilling)
NAD + dTDP-4-oxo-2,6-dideoxy-alpha-D-glucose <=> NADH + H+ + dTDP 1-ester with (6R)-5,6-dihydro-4-hydroxy-6-methyl-5-oxo-2H-pyran (rxn37161; gapfilling)
NADP + CoA + hexanal <=> NADPH + H+ + Hexanoyl-CoA (rxn37162; gapfilling)
NAD + CoA + hexanal <=> NADH + H+ + Hexanoyl-CoA (rxn37163; gapfilling)
NADPH + H+ + 4-Hydroxybutyryl-CoA <=> NADP + CoA + 4-hydroxybutanal (rxn37164; gapfilling)
NADH + H+ + 4-Hydroxybutyryl-CoA <=> NAD + CoA + 4-hydroxybutanal (rxn37165; gapfilling)
NADPH + H+ + 4-hydroxybutanal <=> NADP + 1,4 butylene glycol (rxn37166; gapfilling)
NADH + H+ + 4-hydroxybutanal <=> NAD + 1,4 butylene glycol (rxn37167; gapfilling)
NADPH + H+ + 5-keto-4-deoxyuronate <=> NADP + 2-keto-3-deoxygluconate (rxn37174; gapfilling)
NADH + H+ + 5-keto-4-deoxyuronate <=> NAD + 2-keto-3-deoxygluconate (rxn37175; gapfilling)
NADPH + H+ + CDP-D-xylulose <=> NADP + CDP-D-arabinitol (rxn37179; gapfilling)
NADH + H+ + CDP-D-xylulose <=> NAD + CDP-D-arabinitol (rxn37180; gapfilling)
NADH + H+ + 2 Farnesyldiphosphate => NAD + 2 PPi + Supraene (rxn37182; gapfilling)
L-Serine + phosphatidylethanolamine (dioctadecanoyl, n-C18:0) <=> Aminoethanol + phosphatidylserine (dioctadecanoyl, n-C18:0) (rxn37192; gapfilling)
L-Serine + 1,2-dipalmitoyl-phosphatidyl-ethanolamine <=> Aminoethanol + 1,2-dipalmitoyl-phosphatidylserine (rxn37193; gapfilling)
Palmitoyl-CoA + 1-Palmitoylglycerol 3-phosphate => CoA + dipalmitoyl phosphatidate (rxn37217; gapfilling)
strcoa + 1-octadecanoyl-sn-glycerol 3-phosphate => CoA + distearoyl phosphatidate (rxn37219; gapfilling)
NAD + 5,10-Methylenetetrahydromethanopterin <=> NADH + 5,10-Methenyltetrahydromethanopterin (rxn37236; gapfilling)
O2 + 16-Hydroxypalmitate => H2O2 + 16-Oxo-palmitate (rxn37246; gapfilling)
O2 + 18-Hydroxyoleate => H2O2 + 18-Oxooleate (rxn37247; gapfilling)
O2 + 22-Hydroxydocosanoate => H2O2 + 22-Oxo-docosanoate (rxn37248; gapfilling)
CDPcholine + 1,2-dipalmitoylglycerol => CMP + H+ + 1,2-dihexadecanoyl-sn-glycero-3-phosphocholine (rxn37255; gapfilling)
ADPglucose + beta-D-Fructose <=> ADP + H+ + Sucrose (rxn37263; gapfilling)
ADPglucose + beta-D-fructopyranose <=> ADP + H+ + Sucrose (rxn37264; gapfilling)
CDP-glucose + beta-D-Fructose <=> H+ + Sucrose + CDP (rxn37265; gapfilling)
UDP-glucose + beta-D-Fructose <=> UDP + H+ + Sucrose (rxn37266; gapfilling)
GDP-glucose + beta-D-Fructose <=> GDP + H+ + Sucrose (rxn37267; gapfilling)
CDP-glucose + beta-D-fructopyranose <=> H+ + Sucrose + CDP (rxn37268; gapfilling)
GDP-glucose + beta-D-fructopyranose <=> GDP + H+ + Sucrose (rxn37270; gapfilling)
NADH + O2 + H+ + indol => H2O + NAD + Indolin-2-one (rxn37271; gapfilling)
NADH + O2 + H+ + Indolin-2-one => H2O + NAD + Dioxindole (rxn37272; gapfilling)
NADH + O2 + H+ + Dioxindole => H2O + NAD + HBOA (rxn37273; gapfilling)
NADH + O2 + H+ + HBOA => H2O + NAD + DIBOA (rxn37274; gapfilling)
H+ + Dihydrolipoate + ribose-1-arsenate <=> Arsenite + (R)-Lipoic acid + beta-D-Ribofuranose (rxn37275; gapfilling)
UDP-glucose + DIBOA <=> UDP + H+ + (2R)-4-hydroxy-3-oxo-3,4-dihydro-2H-1,4-benzoxazin-2-yl beta-D-glucopyranoside (rxn37276; gapfilling)
Phosphate + UDP-L-arabinofuranose => UDP + H+ + beta-L-Arabinose 1-phosphate (rxn37281; gapfilling)
NAD + Sorbitol <=> NADH + H+ + beta-D-Fructose (rxn37282; gapfilling)
(R)-3-hydroxydecanoyl-CoA <=> H2O + (2E)-Decenoyl-CoA (rxn37285; gapfilling)
ATP + CoA + Arachidic acid => PPi + AMP + Icosanoyl-CoA (rxn37323; gapfilling)
ATP + CoA + Docosanoate => PPi + AMP + Behenoyl-CoA (rxn37324; gapfilling)
UDP-glucose + IdB 1027 <=> UDP + H+ + cyanidin 5-O-beta-D-glucoside (rxn37342; gapfilling)
UDP-glucose + cyanidin 5-O-beta-D-glucoside <=> UDP + cyanidin-3,5-diglucoside (rxn37343; gapfilling)
ATP + NADPH + H+ + 2,4-substituted-furan phosphate <=> NADP + ADP + Phosphate + 2-furaldehyde phosphate (rxn37347; gapfilling)
ATP + NADH + H+ + 2,4-substituted-furan phosphate <=> NAD + ADP + Phosphate + 2-furaldehyde phosphate (rxn37348; gapfilling)
NADH + O2 + H+ + PNP <=> H2O + NAD + Nitrite + Chinone (rxn37365; gapfilling)
NADP + alpha-L-Arabinose <=> NADPH + H+ + L-Arabinono-1,4-lactone (rxn37370; gapfilling)
NADP + beta-L-Arabinose <=> NADPH + H+ + L-Arabinono-1,4-lactone (rxn37371; gapfilling)
H2O + NAD + 2,5-Dioxopentanoate <=> NADH + 2-Oxoglutarate + 2 H+ (rxn37372; gapfilling)
NADPH + O2 + H+ + GIPA => H2O + NADP + GALO (rxn37378; gapfilling)
NADH + O2 + H+ + GIPA => H2O + NAD + GALO (rxn37379; gapfilling)
NADP + L-2-aminopropan-1-ol <=> NADPH + H+ + L-2-aminopropionaldehyde (rxn37380; gapfilling)
NAD + L-2-aminopropan-1-ol <=> NADH + H+ + L-2-aminopropionaldehyde (rxn37381; gapfilling)
H2O + NADP + L-2-aminopropionaldehyde <=> NADPH + L-Alanine + 2 H+ (rxn37382; gapfilling)
H2O + NAD + L-2-aminopropionaldehyde <=> NADH + L-Alanine + 2 H+ (rxn37383; gapfilling)
NADPH + H+ + GDP-4-dehydro-3,6-dideoxymannose <=> NADP + GDP-L-colitose (rxn37384; gapfilling)